ENA2 (SGD:S000002446)
GO-CAM causal activity model. Organism: Saccharomyces cerevisiae S288C.

Annotated activities:
- ENA2 has P-type ion transporter activity [genetic interaction: PMID 1657642]
- ENA2 has P-type potassium transmembrane transporter activity [mutant phenotype: PMID 11932440]
- ENA2 has P-type sodium transporter activity [genetic interaction: PMID 1657642]
- ENA2 acts in sodium ion transport [genetic interaction: PMID 10073572]
- ENA2 acts in transmembrane transport [mutant phenotype: PMID 11932440]
- ENA2 acts in potassium ion transport [mutant phenotype: PMID 11932440]
Other statements:
- ENA2 (located in mitochondrion) [high throughput direct assay: PMID 16823961]
- ENA2 (located in plasma membrane) [direct assay: PMID 7664728]